# GLUD1
Organism: Homo sapiens
Identifier: P00367
Protein name: Glutamate dehydrogenase 1, mitochondrial

Regulation collected from pathway and interaction resources:
MAP3K1 (Mitogen-activated protein kinase kinase kinase 1) acts on GLUD1 [PhosphoPoint, SPIKE; PMID 14743216, 17145710]
MAP3K14 (Mitogen-activated protein kinase kinase kinase 14) acts on GLUD1 [PhosphoPoint, SPIKE; PMID 14743216, 17145710]
RIPK3 (Receptor-interacting serine/threonine-protein kinase 3) activates GLUD1 [ACSN, KEGG, SIGNOR; PMID 19498109, 19632174]
EGFR (Epidermal growth factor receptor) activates GLUD1 [SIGNOR; PMID 36516759]
MYC (Myc proto-oncogene protein) activates GLUD1 [SPIKE; PMID 17093053]
SIRT4 (NAD-dependent protein lipoamidase sirtuin-4, mitochondrial) inhibits GLUD1 [SIGNOR; PMID 16959573]
AR (Androgen receptor) regulates transcription of GLUD1 [HTRIdb; PMID 20610535]
FOXP3 (Forkhead box protein P3) regulates transcription of GLUD1 [HTRIdb; PMID 20554955]
Phosphorylation at Tyr135 by EGFR [SIGNOR; PMID 36516759]
Binding partners, no direction known: GLUD1 [HINT, HPRD; PMID 12054821, 12653548, 30367518, 37289586, 37788672, 37839702]; KLHL22 [HINT, IntAct; PMID 33961781, 37788672]

Intercellular roles and location: intracellular
SIGNOR pathways: Glutamine metabolism